L-tyrosine degradation I (MetaCyc pathway; reactions matched in BKMS-react)

1. L-tyrosine + 2-oxoglutarate = 4-hydroxyphenylpyruvate + L-glutamate
   enzyme: aspartate transaminase (EC 2.6.1.1) [Homo sapiens GOT1L1, GOT1, GOT2; Mus musculus Got1l1, Got1, Got2; Saccharomyces cerevisiae S288C AAT2, AAT1; Escherichia coli K-12 aspC; Arabidopsis thaliana ASP1, ASP2, ASP3, ASP4, ASP5, PAT; Bacillus subtilis subsp. subtilis str. 168 aspB, yhdR]; alanine transaminase (EC 2.6.1.2) [Homo sapiens GPT, GPT2; Mus musculus Gpt, Gpt2; Saccharomyces cerevisiae S288C ALT1; Escherichia coli K-12 alaA, alaC; Arabidopsis thaliana ALAAT1, ALAAT2, GGAT1, GGAT2]; diiodotyrosine transaminase (EC 2.6.1.24); tryptophan transaminase (EC 2.6.1.27) [Arabidopsis thaliana ISS1, TAA1, TAR1, TAR2]; 2-aminoadipate transaminase (EC 2.6.1.39) [Homo sapiens AADAT; Mus musculus Aadat; Saccharomyces cerevisiae S288C ARO8]; branched-chain-amino-acid transaminase (EC 2.6.1.42) [Homo sapiens BCAT1, BCAT2; Mus musculus Bcat1, Bcat2; Saccharomyces cerevisiae S288C BAT1, BAT2; Escherichia coli K-12 ilvE; Arabidopsis thaliana BCAT1, BCAT2, BCAT3, BCAT5, BCAT6; Bacillus subtilis subsp. subtilis str. 168 ilvE, ilvK]; dihydroxyphenylalanine transaminase (EC 2.6.1.49); tyrosine transaminase (EC 2.6.1.5) [Homo sapiens TAT; Mus musculus Tat; Arabidopsis thaliana ISS1, TAT]; aromatic-amino-acid transaminase (EC 2.6.1.57) [Saccharomyces cerevisiae S288C ARO8, ARO9; Escherichia coli K-12 tyrB]; kynurenine-oxoglutarate transaminase (EC 2.6.1.7) [Homo sapiens AADAT, GOT2, KYAT1, KYAT3; Mus musculus Aadat, Got2, Kyat1, Kyat3; Saccharomyces cerevisiae S288C ARO9, BNA3]; glutamate-prephenate aminotransferase (EC 2.6.1.79) [Arabidopsis thaliana PAT]; histidinol-phosphate transaminase (EC 2.6.1.9) [Saccharomyces cerevisiae S288C HIS5; Escherichia coli K-12 hisC; Arabidopsis thaliana HISN6A, HISN6B; Bacillus subtilis subsp. subtilis str. 168 hisC]
   note: natural substrates
   ids: KEGG R00734; MetaCyc TYROSINE-AMINOTRANSFERASE-RXN; SABIO-RK 1097; BRENDA BR47696
2. 4-hydroxyphenylpyruvate + O2 = homogentisate + CO2
   enzyme: 4-hydroxyphenylpyruvate dioxygenase (EC 1.13.11.27) [Homo sapiens HPD; Mus musculus Hpd; Arabidopsis thaliana HPD]
   note: multi-step reaction; natural substrates, multi-step reaction
   ids: KEGG R02521; MetaCyc 4-HYDROXYPHENYLPYRUVATE-DIOXYGENASE-RXN; SABIO-RK 2446; BRENDA BR37066
3. homogentisate + O2 = 4-maleylacetoacetate
   enzyme: homogentisate 1,2-dioxygenase (EC 1.13.11.5) [Homo sapiens HGD; Mus musculus Hgd; Arabidopsis thaliana HGO]
   note: natural substrates
   ids: KEGG R02519; MetaCyc HOMOGENTISATE-12-DIOXYGENASE-RXN; SABIO-RK 2444; BRENDA BR40469
4. 4-Maleylacetoacetate = 4-fumarylacetoacetate
   enzyme: maleylacetoacetate isomerase (EC 5.2.1.2) [Homo sapiens GSTZ1; Mus musculus Gstz1]
   note: natural substrates
   ids: KEGG R03181; MetaCyc MALEYLACETOACETATE-ISOMERASE-RXN; BRENDA BR211
5. 4-fumarylacetoacetate + H2O = acetoacetate + fumarate
   enzyme: fumarylacetoacetase (EC 3.7.1.2) [Homo sapiens FAH; Mus musculus Fah; Arabidopsis thaliana FAH]
   note: natural substrates
   ids: KEGG R01364; MetaCyc FUMARYLACETOACETASE-RXN; BRENDA BR29548
Gene names in square brackets are Swiss-Prot proteins with that EC number.